# USP20
Organism: Homo sapiens
Identifier: Q9Y2K6
Protein name: Ubiquitin carboxyl-terminal hydrolase 20

Regulation collected from pathway and interaction resources:
1. HERC2 (E3 ubiquitin-protein ligase HERC2) inhibits USP20 [HINT, SIGNOR; PMID 19615732, 25355518, 29426014, 25326330]
2. ATR (Serine/threonine-protein kinase ATR) activates (majority of sources) or inhibits USP20 [SIGNOR; PMID 25355518]
3. CUL2+ELOB+ELOC+RBX1+VHL complex inhibits USP20 [SIGNOR; PMID 12056827]
4. PRKACA (cAMP-dependent protein kinase catalytic subunit alpha) inhibits USP20 [PhosphoSite, SIGNOR, iPTMnet; PMID 25666616]
5. FOXP3 (Forkhead box protein P3) regulates transcription of USP20 [HTRIdb; PMID 20554955]
6. Phosphorylation at Ser333 by PRKACA [PhosphoSite, SIGNOR; PMID 25666616]
7. Binding partners, no direction known: APBA2 [HINT, HuRI; PMID 19615732, 33961781]; BEND7 [HuRI, IntAct; PMID 25416956, 32296183]; FATE1 [HuRI, IntAct; PMID 25416956, 32296183]; IHO1 [HuRI, IntAct; PMID 25416956, 32296183]; MDFI [HuRI, IntAct; PMID 25416956, 32296183]; UBC [BioGRID, HINT; PMID 31278784, 29576527]; VAPA [HINT, HuRI, InnateDB, IntAct; PMID 19615732, 33961781, 32296183]; VAPB [HINT, HuRI, IntAct; PMID 19615732, 33961781, 31515488, 32296183]

Intercellular roles and location: intracellular, receptor